Reactions and enzymes of one metabolic pathway
- acyl-CoA 6-desaturase (EC 1.14.19.3) [Homo sapiens FADS2; Mus musculus Fads2]: alpha-linolenoyl-CoA + 2 ferrocytochrome b5 + O2 + 2 H+ = stearidonoyl-CoA + 2 ferricytochrome b5 + 2 H2O
   note: natural substrates, protein
   ids: KEGG R07933; MetaCyc RXN-13426; BRENDA BR51360
- acyl-CoA (8-3)-desaturase (EC 1.14.19.44) [Homo sapiens FADS1; Mus musculus Fads1]: (8Z,11Z,14Z,17Z)-icosa-8,11,14,17-tetraenoyl-CoA + 2 ferrocytochrome b5 + O2 + 2 H+ = (5Z,8Z,11Z,14Z,17Z)-icosa-5,8,11,14,17-pentaenoyl-CoA + 2 ferricytochrome b5 + 2 H2O
   note: natural substrates, protein
   ids: MetaCyc RXN-13429; BRENDA BR51509
- firefly luciferase (EC 1.13.12.7); medium-chain acyl-CoA ligase (EC 6.2.1.2) [Homo sapiens ACSM2A, ACSM2B, ACSF2, ACSL3, ACSL6, ACSM1, ACSM3, ACSM4, ACSM5, ACSM6; Mus musculus Acsf2, Acsl3, Acsl6, Acsm1, Acsm2, Acsm3, Acsm4, Acsm5; Arabidopsis thaliana AAE11, AAE7]; long-chain-fatty-acid-CoA ligase (EC 6.2.1.3) [Homo sapiens ACSBG1, ACSBG2, ACSL1, ACSL3, ACSL4, ACSL5, ACSL6, SLC27A1, SLC27A2, SLC27A3, SLC27A4, SLC27A5; Mus musculus Acsbg1, Acsbg2, Acsl1, Acsl3, Acsl4, Acsl5, Acsl6, Slc27a1, Slc27a2, Slc27a3, Slc27a4, Slc27a5; Saccharomyces cerevisiae S288C FAA1, FAA2, FAA3, FAA4; Escherichia coli K-12 fadD; Arabidopsis thaliana LACS1, LACS2, LACS3, LACS4, LACS5, LACS6, LACS7, LACS8, LACS9; Bacillus subtilis subsp. subtilis str. 168 lcfA, lcfB]: ATP + linolenate + CoA = AMP + diphosphate + linolenoyl-CoA
   note: natural substrates
   ids: MetaCyc LINOLENOYL-RXN; BRENDA BS286
-  (EC 2.3.1): malonyl-CoA + stearidonoyl-CoA + H+ = (8Z,11Z,14Z,17Z)-3-oxoicosatetraenoyl-CoA + coenzyme A + CO2
   note: natural substrates
   ids: MetaCyc RXN-16019
- very-long-chain enoyl-CoA reductase (EC 1.3.1.93) [Homo sapiens TECR; Mus musculus Tecr; Saccharomyces cerevisiae S288C TSC13; Arabidopsis thaliana ECR]: (2E,8Z,11Z,14Z,17Z)-icosapentaenoyl-CoA + reduced two electron carrier = (8Z,11Z,14Z,17Z)-icosatetraenoyl-CoA + oxidized electron carrier
   note: natural substrates, generic
   ids: MetaCyc RXN-16022
- very-long-chain 3-oxoacyl-CoA reductase (EC 1.1.1.330) [Homo sapiens HSD17B12; Mus musculus Hsd17b12; Saccharomyces cerevisiae S288C IFA38; Arabidopsis thaliana KCR1]: (8Z,11Z,14Z,17Z)-3-oxoicosatetraenoyl-CoA + NADPH + H+ = (3R,8Z,11Z,14Z,17Z)-3-hydroxyicosatetraenoyl-CoA + NADP+
   note: natural substrates
   ids: MetaCyc RXN-16020
- very-long-chain 3-oxoacyl-CoA reductase (EC 1.1.1.330) [Homo sapiens HSD17B12; Mus musculus Hsd17b12; Saccharomyces cerevisiae S288C IFA38; Arabidopsis thaliana KCR1]: (8Z,11Z,14Z,17Z)-3-oxoicosatetraenoyl-CoA + NADH + H+ = (3R,8Z,11Z,14Z,17Z)-3-hydroxyicosatetraenoyl-CoA + NAD+
   note: natural substrates
   ids: MetaCyc RXN-16020_WOP
- very-long-chain (3R)-3-hydroxyacyl-CoA dehydratase (EC 4.2.1.134) [Homo sapiens HACD1, HACD2, HACD3, HACD4; Mus musculus Hacd1, Hacd2, Hacd3, Hacd4; Saccharomyces cerevisiae S288C PHS1; Arabidopsis thaliana PAS2]: (3R,8Z,11Z,14Z,17Z)-3-hydroxyicosatetraenoyl-CoA = (2E,8Z,11Z,14Z,17Z)-icosapentaenoyl-CoA + H2O
   note: natural substrates
   ids: MetaCyc RXN-16021
Gene names in square brackets are Swiss-Prot proteins with that EC number.

Pathway: icosapentaenoate biosynthesis II (6-desaturase, mammals) (MetaCyc pathway; reactions matched in BKMS-react)